MNXR147070: catechol O-methyltransferase

Reaction: S-adenosyl-L-homocysteine (MNXM1102167) + H(+) (MNXM1) + a guaiacol (MNXM731225) = S-adenosyl-L-methionine (MNXM1363767) + a catechol (MNXM731895)
Mass and charge balanced.
Compounds:
- S-adenosyl-L-homocysteine (MNXM1102167; chebi:57856), C14H20N6O5S, charge 0, SMILES NC1=NC=NC2=C1N=CN2[C@@H]1O[C@H](CSCC[C@H]([NH3+])C(=O)[O-])[C@@H](O)[C@H]1O
- H(+) (MNXM1; mnx:PROTON), H, charge 1, SMILES [H+]
- a guaiacol (MNXM731225; metacycM:Guaiacols), C7H4O2*4, charge 0, SMILES [*]C1=C([*])C([*])=C(OC)C(O)=C1[*]
- S-adenosyl-L-methionine (MNXM1363767; chebi:59789), C15H23N6O5S, charge 1, SMILES C[S+](CC[C@H]([NH3+])C(=O)[O-])C[C@H]1O[C@@H](N2C=NC3=C2N=CN=C3N)[C@H](O)[C@@H]1O
- a catechol (MNXM731895; metacycM:Catechols), C6H2O2*4, charge 0, SMILES [*]C1=C([*])C(O)=C(O)C([*])=C1[*]
EC numbers: 2.1.1.6 (catechol O-methyltransferase)

The same reaction in each source database:
- MetaCyc CATECHOL-O-METHYLTRANSFERASE-RXN: S-adenosyl-L-methionine + a catechol => a guaiacol + S-adenosyl-L-homocysteine + H+
